Pathway figure: BANK1 in B Cell Signaling and Disease
Paper: The Role of BANK1 in B Cell Signaling and Disease. Gonzalo Gómez Hernández, et al. Cells. 2021 May;10(5):1184. PMC8151866, F1
Text mining of the figure suggests these Homo sapiens genes: BCR, SRC, TLR7, LYN, BLK, MYD88, BANK1, TRAF6, IRF7, CYLD, IRF5, AICDA

Caption: Model of the role of BANK1 in B cell signaling. BANK1 is primarily expressed in B cells and is involved in B cell signaling pathways. During BCR activation, BANK1 becomes tyrosine phosphorylated and binds the Src family kinases LYN and BLK (1-2) []. BANK1 also interacts with PLC-γ2 [], regulating BCR-induced calcium mobilization. BANK1 attenuates CD40-mediated AKT activation (4) []. Following the PI3K/AKT pathway, the transcription factors FOXO1 and AICDA appear to increase in subjects with BANK1 risk variants, resulting in an increase in plasma cells, memory B cells, and germinal center B cells (5) []. BANK1 interacts with TRAF6 and MyD88 through endosomal TLR7 activation (6), triggering an IRF7-dependent production of IFNα and several proinflammatory cytokines. In the absence of exon 2, in BANK1–D2, there is a significant decrease in binding to MyD88 compared to BANK1–FL []. Finally, BANK1 binds to TRAF6, forming a complex with the sequestosome protein p62 and the deubiquitinating enzyme CYLD. In these structures, BANK1 promotes TRAF6 sequestration, diminishing IRF5 activation and type I IFN induction, and this is modified by a mutation in the amino acid position 40 in exon 2 (W40C) (7) [].
